Tekt4 (MGI:MGI:1919090)
Organism: Mus musculus
Type: Gene Ontology causal activity model

Annotated activities:
- Tekt4 has no recorded molecular function [no data found: GO_REF:0000015]
- Tekt4 acts causally upstream of or within cilium movement involved in cell motility (occurs in sperm) [mutant phenotype: PMID 17244819]
Other statements:
- Tekt4 (located in sperm flagellum) [direct assay: PMID 18247331]
- Tekt4 (located in sperm midpiece (part of sperm)) [direct assay: PMID 17244819]
- Tekt4 (located in sperm principal piece (part of sperm)) [direct assay: PMID 17244819]